Relations of Homo sapiens LINC01061 in Comparative Toxicogenomics Database, through Pathway Commons

LINC01061 is affected by Lactic Acid [PMID 30851411]; N,N-diethyl-m-toluamide [PMID 28991164]; butanal [PMID 26079696]; dicrotophos [PMID 28302478]; fipronil [PMID 28991164].